Polycomb repressive complex 1, RING1-PCGF4-CBX4-PHC1 variant
Organism: Homo sapiens
Complex Portal accession: CPX-7505
Also called: Canonical PRC1 complex; cPRC1.4 complex; RING1A-BMI1-CBX4-PHC1 complex

E3 ubiquitin-protein ligase that acts as a transcriptional repressor by mediating the monoubiquitination of Lys-119 of histone H2A, compacting chromatin, stalling RNA polymerase II and transcriptionally silencing genes critical for development. CBX4 contributes to the maintenance of epithelial identity in the developing epidermis by repressing non-epidermal gene expression programs.

Properties: The RING1 and PCGF component associate through extensive contacts between partially hydrophilic surfaces of their RING fingers, forming a heterodimeric RING ubiquitin ligase. The Ub-like motif in RING1 binds the CBX protein. Ub-like motifs of PCGF2/4 proteins bind PHC family members. PRC1 aggregates may form in a cooperativity-driven, hierarchical manner, for example through heterodimerization of RING1-RING2. MBT domain (IPR004092) proteins are often found associated with these complexes.

Gene Ontology: chromatin (GO:0000785); heterochromatin formation (GO:0031507); PRC1 complex (GO:0035102); negative regulation of DNA-templated transcription (GO:0045892); histone ubiquitin ligase activity (H2A-K119 specific) (GO:0140862)

Components:
1. CBX4 (E3 SUMO-protein ligase CBX4, UniProt O00257)
2. BMI1 (Polycomb complex protein BMI-1, UniProt P35226)
3. PHC1 (Polyhomeotic-like protein 1, UniProt P78364)
4. RING1 (E3 ubiquitin-protein ligase RING1, UniProt Q06587)

EC: 2.3.2.27
Evidence: biological system reconstruction evidence based on inference from background scientific knowledge used in manual assertion (ECO:0005547)
References: PMID 28087428, PMID 22325352, PMID 26711500, PMID 34680880, PMID 34009336